Pathway figure: Predicted aerobic pathway for AdoCbl biosynthesis in mycobacteria
Paper: Cobamide metabolism, regulation, and adaptation in Mycobacterium tuberculosis. Terry Kipkorir, et al. J Bacteriol. 2025 Dec;207(12). PMC12713380, F2

Caption: Predicted aerobic pathway for AdoCbl biosynthesis in mycobacteria. A reconstruction of the canonical de novo biosynthetic pathway for AdoCbl from uroporphyrinogen III. Gene annotations are shown for both Mtb H37Rv (Rv numbers) and Mycobacterium smegmatis MC²155 (MSMEG numbers), as curated in the Mycobrowser database (https://mycobrowser.epfl.ch/; [19]). While M. smegmatis retains a complete and functional pathway, Mtb is thought to have lost the capacity for de novo cobamide synthesis. Instead, Mtb likely relies on salvage and conversion of cobinamide and related precursors to AdoCbl. The schematic also includes the parallel biosynthetic route for α-ribazole, which combines with adenosylcobinamide to form the complete cobamide
